aculene C (cpd39024) in ModelSEED biochemistry

formula C14H18O2, charge 0; SMILES CC=C1CC(=O)[C@]2(C)C1=CC=C(C)C[C@@H]2O; InChIKey HTRYNHHQCKTOBN-GXTWGEPZSA-N

Synonyms: (8S,8aR)-3-ethyl-8-hydroxy-6,8a-dimethyl-8,8a-dihydroazulen-1(7H)-one

ChEBI 155912

Formed in:
- O2 + 2-Oxoglutarate + aculene D => H2O + CO2 + Succinate + aculene C (rxn55791)
Consumed in:
- aculene C + L-prolyl-[peptidyl-carrier protein] <=> aculene A + holo-[peptidyl-carrier protein] (rxn55790)